A drug

Properties
- Formula: C18H23NO2
- Exact mass: 285.1729
- Mol weight: 285.3807

Efficacy
- Analgesic

Targets
- OPRK1

Pathways of the targets
- Neuroactive ligand-receptor interaction (hsa04080)

Interactions
- Drug interaction

Class
- Neuropsychiatric agent
- DG01564  Opioid receptor agonist
- DG01562  kappa-Opioid receptor agonist
- Analgesic
- DG01984  Opioid analgesics

Name of this drug: Ketazocine (USAN/INN)
KEGG drug D04649
Also called: Ketocyclazocine

Classification
- Drug groups > Neuropsychiatric agent > DG01564  Opioid receptor agonist > DG01562  kappa-Opioid receptor agonist
- Drug groups > Analgesic > DG01984  Opioid analgesics
- Target-based classification of drugs > G Protein-coupled receptors > Rhodopsin family > Opioid > OPRK1

Cross-references
- CAS: 36292-69-0
- PubChem: 47206492
- LigandBox: D04649
- NIKKAJI: J17.655I
